Relations of Homo sapiens KRBA2 in Comparative Toxicogenomics Database, through Pathway Commons

KRBA2 is affected by 17beta-estradiol [PMID 31614463]; Licochalcone B [PMID 33647349]; N(alpha)-methyl-L-tryptophan [PMID 31054353]; S-(1,2-dichlorovinyl)-L-cysteine [PMID 35811015]; aflatoxin B1 [PMID 27153756]; arsenite(3-) [PMID 23974009]; benzo[a]pyrene [PMID 27901495, 30157460]; cisplatin [PMID 27392435]; doxorubicin [PMID 29803840]; formaldehyde [PMID 27905399]; lipopolysaccharide [PMID 35811015]; ozone [PMID 35430440]; sunitinib [PMID 31533062].